Ortholog: tRNA (guanine6-N2)-methyltransferase
KEGG ortholog K16318
Symbol: trm14
EC: 2.1.1.256

Functional classification:
- KEGG Orthology (KO) > Brite Hierarchies > Protein families: genetic information processing > Transfer RNA biogenesis
- Enzymes > 2. Transferases > 2.1  Transferring one-carbon groups > 2.1.1  Methyltransferases > 2.1.1.256  tRNA (guanine6-N2)-methyltransferase
- Transfer RNA biogenesis > Prokaryotic type > tRNA modification factors > Methyltransferases

Cross-references:
- COG: COG0116
- GO: 0004809

References:
- Menezes S et al. Formation of m2G6 in Methanocaldococcus jannaschii tRNA catalyzed by the novel methyltransferase Trm14. Nucleic Acids Res 39:7641-55 (2011) PMID:21693558
